Reaction: KDO 2 lipid A (MNXM1093281) + 1,2-didodecanoyl-sn-glycerol 3-phosphate (MNXM90509) = KDO 2 lipid A with 1 diphosphate (MNXM1093283) + 1,2-Diacyl-sn-glycerol (didodecanoyl, n-C12:0) (MNXM4939)
Not balanced or not checked.
Compounds:
- KDO 2 lipid A (MNXM1093281; biggM:lipaA)
- 1,2-didodecanoyl-sn-glycerol 3-phosphate (MNXM90509; biggM:pa120), C27H52O8P, charge -1, SMILES CCCCCCCCCCCC(=O)OCC(COP(=O)([O-])O)OC(=O)CCCCCCCCCCC
- KDO 2 lipid A with 1 diphosphate (MNXM1093283; biggM:lipaF)
- 1,2-Diacyl-sn-glycerol (didodecanoyl, n-C12:0) (MNXM4939; biggM:12dgr120), C27H52O5, charge 0, SMILES CCCCCCCCCCCC(=O)OCC(CO)OC(=O)CCCCCCCCCCC

The same reaction in each source database:
- BiGG: 1,2-Diacyl-sn-glycerol (didodecanoyl, n-C12:0) + KDO 2  lipid  A  with 1 diphosphate C110H196N2O42P3 = 1,2-didodecanoyl-sn-glycerol 3-phosphate + KDO 2  lipid  A  C110H196N2O39P2

Names: Endotoxin Synthesis phosphotransferase n C12 0

Source identifiers: BiGG EDTXSF120
MetaNetX MNXR156150
